BMX/Etk promotes cell proliferation and tumorigenicity of cervical cancer cells through PI3K/AKT/mTOR and STAT3 pathways
BMX/Etk promotes cell proliferation and tumorigenicity of cervical cancer cells through PI3K/AKT/mTOR and STAT3 pathways. Yuanyuan Li, et al. Oncotarget. 2017 Jul 25;8(30):49238-49252. PMC5564764, Figure 7

Upon stimuli, BMX, as well as AKT, was activated by tyrosine phosphorylation of downstream PI3K via binding to PIP3 through the PH domain [, , ]. BMX could activate the phosphorylation of AKT and STAT3. Using three specific inhibitors of the AKT/mTOR and STAT3 pathways, the allosteric AKT inhibitor MK-2206, mTOR inhibitor rapamycin, and STAT3 inhibitor cryptotanshinone, cell proliferation was further inhibited in BMX-knockdown groups. These findings provide new evidence of the BMX function in cell proliferation and carcinogenesis of cervical cells through the PI3K/AKT/mTOR and STAT3 pathways.

Text mining of the figure suggests these Homo sapiens genes: BMX, STAT3, MTOR, SAMD9L
